MNXR149795: reaction in the MetaNetX namespace

Reaction: 2-cis-(+)-abscisate (MNXM725931) + a reduced flavin (MNXM728238) + O2 (MNXM735438) = an oxidized flavin (MNXM729100) + (+)-8'-hydroxyabscisate (MNXM733869) + H2O (WATER)
Not balanced or not checked.
Compounds:
- 2-cis-(+)-abscisate (MNXM725931; chebi:37569), C15H19O4, charge -1, SMILES CC1=CC(=O)CC(C)(C)[C@@]1(O)/C=C/C(C)=C\C(=O)[O-]
- a reduced flavin (MNXM728238; chebi:62787), C12H11N4O2*, charge 0, SMILES [*]N1C2=CC(C)=C(C)C=C2NC2=C1NC(=O)NC2=O
- O2 (MNXM735438; chebi:15379), O2, charge 0, SMILES O=O
- an oxidized flavin (MNXM729100; chebi:60531), C12H8N4O2*, charge -1, SMILES [*]N1C2=CC(C)=C(C)C=C2N=C2C(=O)[N-]C(=O)N=C21
- (+)-8'-hydroxyabscisate (MNXM733869; chebi:58490), C15H19O5, charge -1, SMILES CC1=CC(=O)C[C@](C)(CO)[C@@]1(O)/C=C/C(C)=C\C(=O)[O-]
- H2O (WATER; mnx:WATER), H2O, charge 0, SMILES [H]O[H]
EC numbers: 1.14.14.eo

The same reaction in each source database:
- MetaCyc 1.14.13.93-RXN: 2-cis-abscisate + a reduced [NADPH-hemoprotein reductase] + dioxygen => 8'-hydroxyabscisate + an oxidized [NADPH-hemoprotein reductase] + H2O
